SARS-CoV-2 mutations in Brazil: from genomics to putative clinical conditions
SARS-CoV-2 mutations in Brazil: from genomics to putative clinical conditions. Luis Fernando Saraiva Macedo Timmers, et al. Sci Rep. 2021;11:11998. PMC8184806, F6

Schematic representation of the SARS-CoV-2 viral infection mechanism by preventing the induction of the IFN-I pathway. The virus inactivates antagonistic members responsive to the viral replication system: SARS-CoV-2 ORF6, ORF8, N and ORF3 inhibit the IFN-I signaling pathway, via NF-κB, being also related to the inflammation activation mechanism. Regarding SARS-CoV, (N) encapsulates the virus genomic RNA protecting and allowing, in the initial stage, the viral replication. ORF3 has been mentioned for its pro-apoptotic activity and is probably associated with a reduction in apoptosis-mediated antiviral defense in infected cells. When the NF-κB activation pathway is inhibited by the virus, another pro-inflammatory response, such as caspase-1, affects the transcription of inflammatory cytokine genes. Mitogen-activated protein kinases (MAPKs) act on the IFN-I pathway and directly on inflammatory elements. From SARS-CoV-2 infection and pro-inflammatory cytokines resulting from the action of macrophages and other antigen-presenting cells (APCs), activation of the p38/MAPK pathway occurs acting on the NF-κB, STAT pathway, thus promoting high expression of pro-inflammatory cytokines, such as IL-6 and TNF-α.

Candidate Homo sapiens genes, from OCR of the figure and alias matching: ATF1, HSPB1, TNF, ACE
